PMT5, Pmt5p (Saccharomyces cerevisiae S288c)
============================================

Lipid-related gene in the LIPID MAPS Proteome Database (LMP006952). Gene ID 851464. UniProt P52867.

Synonyms: -
EC Number: 2.4.1.109 ;
KEGG pathways: Other types of O-glycan biosynthesis
GO function: dolichyl-phosphate-mannose-protein mannosyltransferase activity (ISS)
GO process: protein O-linked mannosylation (ISS)
GO component: dolichyl-phosphate-mannose-protein mannosyltransferase Pmt5p-Pmt2p dimer complex (IDA); dolichyl-phosphate-mannose-protein mannosyltransferase Pmt5p-Pmt3p dimer complex (IDA); integral component of membrane (IEA)
Domains: Dolichyl-phosphate-mannose-protein mannosyltransferase 1/5; Glycosyl transferase, family 39; Glycosyltransferase 39 like; MIR_motif